MNXR180592: JM_Cre_701

Reaction: 1,3 Bisphosphoglycerate (MNXM177374) [side 1] = 1,3 Bisphosphoglycerate (MNXM177374) [side 2]
Mass and charge balanced. Transport between compartments.
Compounds:
- 1,3 Bisphosphoglycerate (MNXM177374; seedM:cpd30001)

The same reaction in each source database:
- ModelSEED rxn34154 (JM_Cre_701): 1,3 Bisphosphoglycerate [inside] = 1,3 Bisphosphoglycerate [outside]
